SEN15 (SGD:S000004663)
GO-CAM causal activity model. Organism: Saccharomyces cerevisiae S288C.

Annotated activities:
- SEN15 acts in tRNA-type intron splice site recognition and cleavage [PMID 9200603]
Other statements:
- SEN15 (contributes to tRNA-intron lyase activity) [PMID 9200603]
- SEN15 (part of tRNA-intron endonuclease complex) [PMID 9200603]